Organism: Homo sapiens

Regulation collected from pathway and interaction resources:
Signalling regulators without a cited paper, each activates [this gene product]: PREB [KEGG-MEDICUS, Wang]; SEC23A [Wang]
FOXP3 (Forkhead box protein P3) regulates transcription of [this gene product] [HTRIdb; PMID 20554955]

Intercellular roles and location: intracellular

Target: SAR1B
Identifier: Q9Y6B6
Protein name: Small COPII coat GTPase SAR1B